Organism: Homo sapiens
Source: TRRUST v2
Content: regulatory links found by sentence-based text mining and checked by hand

Repressed targets (1):
- EAF2 (ELL associated factor 2): PMID 17395368

Targets, direction not stated (1):
- EAF1 (ELL associated factor 1): PMID 17395368

Transcription factor: TFPT (TCF3 fusion partner)
